Organism: Burkholderia mallei (strain NCTC 10247)

Sub-pathway: D-alanine from L-alanine
Step 1 of 1: Alanine racemase, gene alr (BMA10247_1350), UniProt A3MKW5, EC 5.1.1.1
  L-alanine = D-alanine [RHEA:20249]
  Cofactors: pyridoxal 5'-phosphate
  Function: Catalyzes the interconversion of L-alanine and D-alanine. May also act on other amino acids.
  Evidence for the pathway: by sequence model

Pathway: D-alanine biosynthesis (amino-acid biosynthesis) in Burkholderia mallei (strain NCTC 10247).
